Glycerophospholipid metabolism in Chlamydia caviae (strain ATCC VR-813 / DSM 19441 / 03DC25 / GPIC) (Chlamydophila caviae)

Class: Membrane lipid metabolism

Member: Glycerol-3-phosphate dehydrogenase [NAD(P)+], gene gpsA (CCA_00912), UniProt Q821M8, EC 1.1.1.94
  dihydroxyacetone phosphate + NADH + H(+) => sn-glycerol 3-phosphate + NAD(+) [RHEA:11092]
  dihydroxyacetone phosphate + NADPH + H(+) => sn-glycerol 3-phosphate + NADP(+) [RHEA:11096]
  Location: Cytoplasm
  Function: Catalyzes the reduction of the glycolytic intermediate dihydroxyacetone phosphate (DHAP) to sn-glycerol 3-phosphate (G3P), the key precursor for phospholipid synthesis.
  Evidence for the pathway: by sequence model
